Regulator: PI3K
Type: complex
Organism: Homo sapiens
Identifier: SIGNOR-C156
Members: PIK3R1, PIK3CA

Targets:
- PI3K (complex) up-regulates the activity of AKT (protein family) (indirect). PMID 19573809, PMID 12167717
- PI3K (complex) up-regulates the activity of AKT1 (indirect). PMID 12167717, PMID 9346240, PMID 19573809, PMID 16293724
- PI3K (complex) up-regulates AKT2 (indirect). PMID 16293724
- PI3K (complex) up-regulates Chemotaxis (phenotype) (indirect). PMID 23994464
- PI3K (complex) up-regulates MTOR (indirect). PMID 18721898
- PI3K (complex) up-regulates the quantity of PIP3 (small molecule). PMID 21798082
- PI3K (complex) up-regulates Proliferation (phenotype) (indirect). PMID 19436055
- PI3K (complex) up-regulates RAC1 (indirect). PMID 21779497
- PI3K (complex) up-regulates Survival (phenotype) (indirect). PMID 19436055, PMID 14665640
- PI3K (complex) up-regulates the quantity of superoxide (small molecule) (indirect). PMID 23994464
- PI3K (complex) down-regulates the activity of IRS1 (indirect). PMID 11160134
- PI3K (complex) up-regulates the activity of PIK3CB by binding. PMID 14665640
- PI3K (complex) up-regulates the activity of PIK3CD by binding. PMID 14665640
- PI3K (complex) up-regulates the activity of PIK3CG by binding. PMID 14665640
- PI3K (complex) up-regulates the quantity of PIP3 (small molecule) by chemical modification. PMID 24647478, PMID 12040186
- PI3K (complex) up-regulates the activity of AKT (protein family) by phosphorylation. PMID 15526160
- PI3K (complex) up-regulates the activity of AKT1 by phosphorylation. PMID 15829723
- PI3K (complex) up-regulates the activity of BTK by phosphorylation. PMID 10201980
- PI3K (complex) down-regulates the activity of BAD by phosphorylation. PMID 15526160